Curated chemical-gene interactions, Comparative Toxicogenomics Database
Organism: Mus musculus

The compound results in decreased phosphorylation of protein:
- Cbl (PMID 10092522)

Interactions in context:
- the compound inhibits the reaction [deoxynivalenol results in increased phosphorylation of ATF2 protein] (PMID 15772366)
- the compound inhibits the reaction [Ammonia results in increased expression of ATP1A2 mRNA] (PMID 20447429)
- the compound inhibits the reaction [Ammonia results in increased expression of ATP1A2 protein] (PMID 20447429)
- the compound inhibits the reaction [deoxynivalenol results in increased activity of CASP3 protein] (PMID 15772366)
- the compound inhibits the reaction [deoxynivalenol results in increased activity of CEBPB protein] (PMID 15772366)
- the compound inhibits the reaction [CSF1 protein results in increased phosphorylation of RPS6 protein] (PMID 14502240)
- the compound inhibits the reaction [Zinc results in increased phosphorylation of EGFR protein] (PMID 11983694)
- the compound inhibits the reaction [deoxynivalenol results in increased phosphorylation of and results in increased activity of HCK protein] (PMID 15772366)
- the compound inhibits the reaction [TNF protein results in increased expression of ICAM1 mRNA] (PMID 19608869)
- the compound inhibits the reaction [TNF protein results in increased expression of ICAM1 protein] (PMID 19608869)
- the compound inhibits the reaction [deoxynivalenol results in increased activity of JUN protein] (PMID 15772366)
- the compound inhibits the reaction [deoxynivalenol results in increased phosphorylation of JUN protein] (PMID 15772366)
- the compound inhibits the reaction [deoxynivalenol results in increased activity of JUNB protein] (PMID 15772366)
- the compound inhibits the reaction [deoxynivalenol results in increased activity of JUND protein] (PMID 15772366)
- the compound inhibits the reaction [Anisomycin results in increased phosphorylation of MAPK1 protein] (PMID 15772366)
- the compound inhibits the reaction [deoxynivalenol results in increased phosphorylation of MAPK1 protein] (PMID 15772366)
- the compound inhibits the reaction [Emetine results in increased phosphorylation of MAPK1 protein] (PMID 15772366)
- the compound inhibits the reaction [Anisomycin results in increased phosphorylation of MAPK3 protein] (PMID 15772366)
- the compound inhibits the reaction [deoxynivalenol results in increased phosphorylation of MAPK3 protein] (PMID 15772366)
- the compound inhibits the reaction [Emetine results in increased phosphorylation of MAPK3 protein] (PMID 15772366)
- the compound inhibits the reaction [Anisomycin results in increased phosphorylation of MAPK8 protein] (PMID 15772366)
- the compound inhibits the reaction [deoxynivalenol results in increased phosphorylation of MAPK8 protein] (PMID 15772366)
- the compound inhibits the reaction [Emetine results in increased phosphorylation of MAPK8 protein] (PMID 15772366)
- the compound inhibits the reaction [Anisomycin results in increased phosphorylation of MAPK9 protein] (PMID 15772366)
- the compound inhibits the reaction [deoxynivalenol results in increased phosphorylation of MAPK9 protein] (PMID 15772366)
- the compound inhibits the reaction [Emetine results in increased phosphorylation of MAPK9 protein] (PMID 15772366)
- the compound inhibits the reaction [deoxynivalenol results in increased activity of NFKB1 protein] (PMID 15772366)
- the compound inhibits the reaction [Cisplatin promotes the reaction [SRC protein binds to PRKCD protein]] (PMID 21633170)
- the compound inhibits the reaction [Cisplatin results in increased phosphorylation of and results in increased activity of PRKCD protein] (PMID 21633170)
- the compound inhibits the reaction [deoxynivalenol results in increased activity of REL protein] (PMID 15772366)
- the compound inhibits the reaction [TNF protein results in increased phosphorylation of RELA protein] (PMID 19608869)
- the compound inhibits the reaction [TNF protein results in increased phosphorylation of RPS6 protein] (PMID 14502240)
- the compound inhibits the reaction [TNFSF11 protein results in increased phosphorylation of RPS6 protein] (PMID 14502240)
- the compound inhibits the reaction [deoxynivalenol results in increased phosphorylation of RPS6KA1 protein] (PMID 15772366)
- the compound inhibits the reaction [TNF protein results in increased phosphorylation of SRC protein] (PMID 19608869)
- the compound inhibits the reaction [deoxynivalenol results in increased expression of TNF protein] (PMID 15772366)
- the compound inhibits the reaction [TNF protein results in increased expression of VCAM1 mRNA] (PMID 19608869)
- the compound inhibits the reaction [TNF protein results in increased expression of VCAM1 protein] (PMID 19608869)

Compound: 4-amino-5-(4-methylphenyl)-7-(tert-butyl)pyrazolo(3,4-d)pyrimidine (MeSH C108123)
